MNXR132858: cytokinin dehydrogenase

Reaction: Reduced acceptor + 3-methyl-2-butenal + adenine = caffeic acid + N(6)-dimethylallyladenine + H2O
Not balanced or not checked.
Compounds:
- Reduced acceptor (MNXM1102420; sabiorkM:3063)
- 3-methyl-2-butenal (MNXM1359; chebi:15825), C5H8O, charge 0, SMILES CC(C)=CC=O
- adenine (MNXM168; chebi:16708), C5H5N5, charge 0, SMILES NC1=C2N=CNC2=NC=N1
- caffeic acid (MNXM1370996; chebi:36281), C9H8O4, charge 0, SMILES O=C(O)C=CC1=CC(O)=C(O)C=C1
- N(6)-dimethylallyladenine (MNXM727256; chebi:17660), C10H13N5, charge 0, SMILES CC(C)=CCNC1=C2N=CNC2=NC=N1
- H2O (WATER; mnx:WATER), H2O, charge 0, SMILES [H]O[H]
EC numbers: 1.5.99.12 (cytokinin dehydrogenase)

The same reaction in each source database:
- SABIO-RK 6660: H2O + Caffeate + N6-(delta2-Isopentenyl)-adenine = Adenine + Reduced acceptor + 3-Methylbut-2-enal
